Organism: Actinobacillus pleuropneumoniae serotype 3 (strain JL03)

Sub-pathway: N-acetyl-alpha-D-glucosamine 1-phosphate from alpha-D-glucosamine 6-phosphate (route II)
Step 2 of 2: Bifunctional protein GlmU, gene glmU (APJL_0581), UniProt B0BUE6, EC 2.7.7.23, 2.3.1.157
  alpha-D-glucosamine 1-phosphate + acetyl-CoA = N-acetyl-alpha-D-glucosamine 1-phosphate + CoA + H(+) [RHEA:13725]
  N-acetyl-alpha-D-glucosamine 1-phosphate + UTP + H(+) = UDP-N-acetyl-alpha-D-glucosamine + diphosphate [RHEA:13509]
  Cofactors: Mg(2+)
  Location: Cytoplasm
  Evidence for the pathway: by sequence model

Sub-pathway: UDP-N-acetyl-alpha-D-glucosamine from N-acetyl-alpha-D-glucosamine 1-phosphate
Step 1 of 1: Bifunctional protein GlmU, gene glmU (APJL_0581), UniProt B0BUE6, EC 2.7.7.23, 2.3.1.157
  alpha-D-glucosamine 1-phosphate + acetyl-CoA = N-acetyl-alpha-D-glucosamine 1-phosphate + CoA + H(+) [RHEA:13725]
  N-acetyl-alpha-D-glucosamine 1-phosphate + UTP + H(+) = UDP-N-acetyl-alpha-D-glucosamine + diphosphate [RHEA:13509]
  Cofactors: Mg(2+)
  Location: Cytoplasm
  Function: Catalyzes the last two sequential reactions in the de novo biosynthetic pathway for UDP-N-acetylglucosamine (UDP-GlcNAc). The C-terminal domain catalyzes the transfer of acetyl group from acetyl coenzyme A to glucosamine-1-phosphate (GlcN-1-P) to produce N-acetylglucosamine-1-phosphate (GlcNAc-1-P), which is converted into UDP-GlcNAc by the transfer of uridine 5-monophosphate (from uridine 5-triphosphate), a reaction catalyzed by the N-terminal domain.
  Evidence for the pathway: by sequence model

Pathway: UDP-N-acetyl-alpha-D-glucosamine biosynthesis (nucleotide-sugar biosynthesis) in Actinobacillus pleuropneumoniae serotype 3 (strain JL03).
